# homeobox protein prophet of Pit-1
KEGG ortholog K09327
Symbol: PROP1

## Genes in model organisms
- Homo sapiens (human): PROP1
- Mus musculus (house mouse): Prop1
- Drosophila melanogaster (fruit fly): CG32532
